cholesterol biosynthesis (diatoms) (MetaCyc pathway; reactions matched in BKMS-react)

1. 5alpha-cholesta-8,24-dien-3beta-ol = 5alpha-cholesta-7,24-dien-3beta-ol
   enzyme: cholestenol DELTA-isomerase (EC 5.3.3.5) [Homo sapiens EBP; Mus musculus Ebp; Arabidopsis thaliana At1g20050]
   note: natural substrates
   ids: KEGG R04804; MetaCyc RXN66-320; SABIO-RK 4455; BRENDA BS399747
2. 4alpha-Methylzymosterol + 6 Ferrocytochrome b5 + 3 Oxygen + 6 H+ <=> 4alpha-Carboxy-5alpha-cholesta-8,24-dien-3beta-ol + 6 Ferricytochrome b5 + 4 H2O
   enzyme: 4alpha-methylsterol monooxygenase (EC 1.14.18.9) [Homo sapiens MSMO1; Mus musculus Msmo1; Arabidopsis thaliana SMO1-1, SMO1-2, SMO1-3, SMO2-1, SMO2-2]
   note: Requires cytochrome b5. Also acts on 4α-methyl-5α-cholest-7-en-3β-ol. The sterol can be based on cycloartenol as well as lanosterol.; natural substrates, protein
   ids: MetaCyc RXN-13709
3. 5alpha-cholesta-7,24-dien-3beta-ol + ferrocytochrome b5 + dioxygen + H+ = 7-dehydrodesmosterol + ferricytochrome b5 + H2O
   enzyme: DELTA7-sterol 5(6)-desaturase (EC 1.14.19.20) [Homo sapiens SC5D; Mus musculus Sc5d; Saccharomyces cerevisiae S288C ERG3; Arabidopsis thaliana STE1, HDF7]
   note: natural substrates, protein
   ids: MetaCyc RXN-11887
4. cycloartenol + ferrocytochrome b5 + dioxygen + H+ = (3beta,9beta)-4alpha-demethyl-4alpha-carboxy-9,19-cyclolanost-24-en-3-ol + ferricytochrome b5 + H2O
   enzyme: plant 4,4-dimethylsterol C-4alpha-methyl-monooxygenase (EC 1.14.18.10) [Arabidopsis thaliana SMO1-1, SMO1-2]
   note: natural substrates, protein
   ids: MetaCyc RXN-21829
5. 31-norcycloartenol = 4alpha,14alpha-dimethyl-5alpha-cholesta-8,24-dien-3beta-ol
   enzyme: Cycloeucalenol cycloisomerase (EC 5.5.1.9) [Arabidopsis thaliana CPI1]
   note: natural substrates
   ids: MetaCyc RXN-11876
6. 31-norcycloartenol + NADP+ = NADPH + H+ + 31-norcycloartenone
   enzyme: 3beta-hydroxysteroid 3-dehydrogenase (EC 1.1.1.270) [Homo sapiens HSD3B1, AKR1C1, HSD17B7, DHRS11; Mus musculus Hsd3b1, Hsd3b4, Hsd3b5, Hsd17b7, Dhrs11; Saccharomyces cerevisiae S288C ERG27]
   note: This reaction is similar to E.C. 1.1.1.270.; natural substrates
   ids: MetaCyc RXN-21831
7. 4alpha-methyl-zymosterol + NADP+ = 4alpha-methyl-5alpha-cholesta-8,14,24-trien-3beta-ol + NADPH + H+
   enzyme: DELTA14-sterol reductase (EC 1.3.1.70) [Homo sapiens TM7SF2, LBR; Mus musculus Tm7sf2, Lbr; Saccharomyces cerevisiae S288C ERG24; Arabidopsis thaliana FK]
   note: The enzyme (P-450) catalyzes successive hydroxylations of the 14-α-methyl group and C-15, followed by elimination as formate leaving the 14(15) double bond.; natural substrates
   ids: MetaCyc RXN-11878
8. 4alpha,14alpha-dimethyl-5alpha-cholesta-8,24-dien-3beta-ol + dioxygen + reduced [NADPH-hemoprotein reductase] = 4alpha-methyl-5alpha-cholesta-8,14,24-trien-3beta-ol + formate + H2O + oxidized [NADPH-hemoprotein reductase] + H+
   enzyme: sterol 14alpha-demethylase (EC 1.14.14.154) [Homo sapiens CYP51A1; Mus musculus Cyp51a1; Saccharomyces cerevisiae S288C ERG11; Arabidopsis thaliana CYP51G1]
   note: natural substrates, generic, protein
   ids: MetaCyc RXN-11881
9. 4alpha-carboxy-5alpha-cholesta-8,24-dien-3beta-ol + NADP+ = 5alpha-cholesta-8,24-dien-3-one + NADPH + CO2
   enzyme: 3beta-hydroxysteroid-4alpha-carboxylate 3-dehydrogenase (decarboxylating) (EC 1.1.1.170) [Homo sapiens NSDHL; Mus musculus Nsdhl; Saccharomyces cerevisiae S288C ERG26; Arabidopsis thaliana 3BETAHSD/D3]
   note: natural substrates
   ids: MetaCyc RXN66-318; BRENDA BS422642
10. 4alpha-carboxy-5alpha-cholesta-8,24-dien-3beta-ol + NAD+ = zymosterone + NADH + CO2
   enzyme: 3beta-hydroxysteroid-4alpha-carboxylate 3-dehydrogenase (decarboxylating) (EC 1.1.1.170) [Homo sapiens NSDHL; Mus musculus Nsdhl; Saccharomyces cerevisiae S288C ERG26; Arabidopsis thaliana 3BETAHSD/D3]
   note: natural substrates
   ids: MetaCyc RXN66-318_WOP
11. 7-dehydrodesmosterol + NADPH = desmosterol + NADP+
   enzyme: 7-dehydrocholesterol reductase (EC 1.3.1.21) [Homo sapiens DHCR7; Mus musculus Dhcr7; Arabidopsis thaliana DWF5]
   note: natural substrates
   ids: MetaCyc RXN66-27; BRENDA BS370835
12. (3beta,9beta)-4alpha-demethyl-4alpha-carboxy-9,19-cyclolanost-24-en-3-ol + NAD+ = 31-norcycloartenone + NADH + CO2
   enzyme: plant 3beta-hydroxysteroid-4alpha-carboxylate 3-dehydrogenase (decarboxylating) (EC 1.1.1.418) [Arabidopsis thaliana 3BETAHSD/D1, 3BETAHSD/D2]
   note: This reaction is similar to EC 1.1.1.270.; natural substrates
   ids: MetaCyc RXN-21830
13. zymosterone + NADPH = zymosterol + NADP+
   enzyme: 3beta-hydroxysteroid 3-dehydrogenase (EC 1.1.1.270) [Homo sapiens HSD3B1, AKR1C1, HSD17B7, DHRS11; Mus musculus Hsd3b1, Hsd3b4, Hsd3b5, Hsd17b7, Dhrs11; Saccharomyces cerevisiae S288C ERG27]; 3(or 17)beta-hydroxysteroid dehydrogenase (EC 1.1.1.51) [Homo sapiens AKR1C1, AKR1C2, AKR1C4, HSD17B1; Mus musculus Hsd17b1]; 17beta-estradiol 17-dehydrogenase (EC 1.1.1.62) [Homo sapiens AKR1C1, AKR1C2, AKR1C3, AKR1C4, HSD17B11, HSD17B12, HSD17B13, HSD17B1, HSD17B2, HSD17B3, HSD17B7, HSD17B8; Mus musculus Hsd17b11, Hsd17b12, Hsd17b13, Hsd17b1, Hsd17b2, Hsd17b3, Hsd17b7, Hsd17b8, Dhrs11, Hsd17b6, Hsd17b10]
   note: natural substrates
   ids: MetaCyc RXN66-319; BRENDA BS374946
14. desmosterol + NADPH = cholesterol + NADP+
   enzyme: DELTA24-sterol reductase (EC 1.3.1.72) [Homo sapiens DHCR24; Mus musculus Dhcr24; Arabidopsis thaliana DIM]
   note: natural substrates
   ids: KEGG R01457; MetaCyc RXN66-28; BRENDA BS189401
Gene names in square brackets are Swiss-Prot proteins with that EC number.